prosultiamine
Homo sapiens, Comparative Toxicogenomics Database, MeSH C013294

Prosultiamine results in decreased activity of protein:
- KCNH2 (PMID 28551711)
